Organism: Homo sapiens
Source: CORUM
Purification: fluorescence technology
Reference: PMID 25312469

Subunits (2):
- CTNNB1 (catenin beta 1): Catenin beta-1
- BCL9 (BCL9 transcription coactivator): B-cell CLL/lymphoma 9 protein

Complex: beta-catenin-B-cell lymphoma 9 protein complex
Synonyms: CTNNB1-BCL9 complex
Functions: regulation of Wnt signaling pathway
